A lipid-related gene of Rattus norvegicus (LIPID MAPS Proteome Database).

Summary: induces nuclear shrinkage in caspase-independent hypoxic cell death [RGD, Feb 2006]

Together, these records describe Pla2g4c, phospholipase A2, group IVC (cytosolic, calcium-independent) (Rattus norvegicus).